vegf hypoxia and angiogenesis

Organism: Homo sapiens
Source: BioCarta (as imported by the Pathway Interaction Database) vegfpathway

Outcomes:
- cell migration: activators (+): FAK/p130CAS/SRC/CSK/paxillin/actin {active}

Steps (the source gives no order; links and order are inferred where one step's product is used by another):

Step 1: Gene expression
Product: VEGF (VEGFA)
Location: extracellular region
Activators (+): PAS [nucleus] | HIF-1-alpha/ARNT [nucleus]
Negative regulators: VHL
Where:
  HIF-1-alpha/ARNT = complex of HIF-1-alpha (HIF1A), ARNT
Next: step 2

Step 2: Complex assembly
Equation: VEGF (VEGFA) [extracellular region] + VEGF R => VEGF/VEGF R
Where:
  VEGF R = any of FMS-related tyrosine kinase 4 (FLT4), Kinase insert domain receptor (KDR), FMS-related tyrosine kinase 1 (FLT1)
  VEGF/VEGF R = complex of VEGF R, VEGF (VEGFA)
Next: step 16, step 18, step 3, step 7

Step 3
Equation: PI3K => PI3K {active}
Enzyme or catalyst: VEGF/VEGF R
Where:
  PI3K = complex of PI3K regulatory subunit polypeptide 1 (PIK3R1), phosphatidylinositol-4,5-bisphosphate 3-kinase (PIK3CA)
  PI3K {active} = complex of PI3K regulatory subunit polypeptide 1 (PIK3R1), phosphatidylinositol-4,5-bisphosphate 3-kinase (PIK3CA)
Next: step 4

Step 4
Equation: PIP2 => PIP3
Enzyme or catalyst: PI3K {active}
Next: step 5

Step 5
Equation: PDK-1 (PDPK1) => PDK-1 (PDPK1) {active}
Enzyme or catalyst: PIP3
Next: step 6

Step 6
Equation: AKT (AKT1) => AKT (AKT1) {active}
Enzyme or catalyst: PDK-1 (PDPK1) {active}
Next: step 11

Step 7
Equation: PLC-gamma (PLCG1) => PLC-gamma (PLCG1) {active}
Enzyme or catalyst: VEGF/VEGF R
Next: step 8

Step 8
Equation: PIP2 => IP3 + DAG
Enzyme or catalyst: PLC-gamma (PLCG1) {active}
Next: step 15, step 9

Step 9: Transport
Equation: calcium => calcium [cytoplasm]
Enzyme or catalyst: IP3
Next: step 15, step 10

Step 10: Complex assembly
Equation: CaM + calcium [cytoplasm] => CaM/Ca ++
Where:
  CaM = any of Similar to CaM1, Similar to CaM2, CaM1, CaM2 (CAMK2B), CaM3, Similar to CaM3
  CaM/Ca ++ = complex of CaM, calcium
Next: step 11, step 12

Step 11: Complex assembly
Equation: NOS III/Caveolin-1 => NOS III (NOS3) [cytoplasm]
Enzyme or catalyst: AKT (AKT1) {active} | CaM/Ca ++
Where:
  NOS III/Caveolin-1 = complex of NOS III (NOS3), Caveolin-1 (CAV1)
Next: step 12

Step 12
Equation: NOS III (NOS3) => NOS III (NOS3) {active}
Location: cytoplasm
Enzyme or catalyst: CaM/Ca ++ | HSP90 (HSP90AA1)
Negative regulators: bradykinin/Bradykinin receptor B2
Where:
  bradykinin/Bradykinin receptor B2 = complex of Bradykinin receptor B2 (BDKRB2), bradykinin (KNG1)
Next: step 13, step 14

Step 13
Outputs: nitrogen monoxide
Location: cytoplasm
Enzyme or catalyst: NOS III (NOS3) {active}

Step 14
Equation: (s)-2-amino-5-guanidinovaleric acid [cytoplasm] => 2-amino-5-ureidovaleric acid
Enzyme or catalyst: NOS III (NOS3) {active} [cytoplasm]

Step 15
Equation: PKC => PKC {active}
Enzyme or catalyst: calcium [cytoplasm] | DAG
Where:
  PKC = any of PKC-alpha (PRKCA), PKC-beta (PRKCB)
  PKC {active} = any of PKC-alpha (PRKCA), PKC-beta (PRKCB)

Step 16
Equation: SHC/GRB2/SOS-1 => SHC/GRB2/SOS-1 {active}
Enzyme or catalyst: VEGF/VEGF R
Where:
  SHC/GRB2/SOS-1 = complex of GRB2, SHC (SHC1), Sos1
  SHC/GRB2/SOS-1 {active} = complex of GRB2, SHC (SHC1), Sos1
Next: step 17

Step 17
Equation: RAS (HRAS) + gtp => RAS (HRAS) {active} + guanosine diphosphate
Enzyme or catalyst: SHC/GRB2/SOS-1 {active}

Step 18
Equation: FAK/p130CAS/SRC/CSK/paxillin/actin => FAK/p130CAS/SRC/CSK/paxillin/actin {active}
Enzyme or catalyst: VEGF/VEGF R
Where:
  FAK/p130CAS/SRC/CSK/paxillin/actin = complex of CSK, p130CAS (BCAR1), FAK (PTK2), Paxillin (PXN), SRC, Actin (ACTA1)
  FAK/p130CAS/SRC/CSK/paxillin/actin {active} = complex of CSK, p130CAS (BCAR1), FAK (PTK2), Paxillin (PXN), SRC, Actin (ACTA1)
Next: cell migration

Participating genes (30): ACTA1, AKT1, ARNT, BCAR1, BDKRB2, CAMK2B, CAV1, CSK, FLT1, FLT4, GRB2, HIF1A, HRAS, HSP90AA1, KDR, KNG1, NOS3, PDPK1, PIK3CA, PIK3R1, PLCG1, PRKCA, PRKCB, PTK2, PXN, SHC1, SOS1, SRC, VEGFA, VHL